microRNA: hsa-miR-374b-3p
Species: Homo sapiens
Database: DIANA-TarBase

Experimentally supported targets (93):
- ARL2 (ARF like GTPase 2)
- ASXL1 (ASXL transcriptional regulator 1)
- BAZ1B (bromodomain adjacent to zinc finger domain 1B)
- CAMSAP2 (calmodulin regulated spectrin associated protein family member 2)
- CCDC88A (coiled-coil and HOOK domain protein 88A)
- CDC50A (cell division cycle 50 P4-ATPase accessory subunit A)
- CEP126 (centrosomal protein 126)
- CHUK (component of inhibitor of nuclear factor kappa B kinase complex)
- CLCN3 (Cl-/H+ antiporter 3)
- CNOT8 (CCR4-NOT transcription complex subunit 8)
- CREBRF (CREB3 regulatory factor)
- CSNK1G1 (casein kinase 1 gamma 1)
- CTNNA1 (catenin alpha 1)
- CTPS2 (CTP synthase 2)
- DCP2 (decapping mRNA 2)
- DPH6 (diphthamine biosynthesis 6)
- DYRK1A (dual specificity tyrosine phosphorylation regulated kinase 1A)
- EIF2AK2 (eukaryotic translation initiation factor 2 alpha kinase 2)
- EIF5 (eukaryotic translation initiation factor 5)
- ELK4 (ETS transcription factor ELK4)
- EMB (embigin)
- FBXW7 (F-box and WD repeat domain containing 7)
- FEM1B (fem-1 homolog B)
- FGF2 (fibroblast growth factor 2)
- FGL2 (fibrinogen like 2)
- FMR1 (fragile X messenger ribonucleoprotein 1)
- H2BC7 (H2B clustered histone 7)
- HS6ST1 (heparan sulfate 6-O-sulfotransferase 1)
- ICE1 (interactor of little elongation complex ELL subunit 1)
- IFIT1 (interferon induced protein with tetratricopeptide repeats 1)
- IGHMBP2 (immunoglobulin mu DNA binding protein 2)
- IPO7 (importin 7)
- KIAA0753 (KIAA0753)
- KIF21A (kinesin family member 21A)
- KIF22 (kinesin family member 22)
- KIFAP3 (kinesin associated protein 3)
- LRRK1 (leucine rich repeat kinase 1)
- MACROD2 (mono-ADP ribosylhydrolase 2)
- MBTPS2 (membrane bound transcription factor peptidase, site 2)
- MCTP1 (multiple C2 and transmembrane domain containing 1)
- MDM2 (MDM2 proto-oncogene)
- MTCL3 (MTCL family member 3)
- NAA50 (N-alpha-acetyltransferase 50, NatE catalytic subunit)
- NARF (nuclear prelamin A recognition factor)
- NHLRC2 (NHL repeat containing 2)
- NOL4L (nucleolar protein 4 like)
- NUDT3 (nudix hydrolase 3)
- NUFIP2 (nuclear FMR1 interacting protein 2)
- OGG1 (8-oxoguanine DNA glycosylase)
- OTUD6B (OTU deubiquitinase 6B)
- PAM (peptidylglycine alpha-amidating monooxygenase)
- PDE12 (phosphodiesterase 12)
- PELI1 (pellino E3 ubiquitin protein ligase 1)
- PHACTR4 (phosphatase and actin regulator 4)
- PLK2 (polo like kinase 2)
- POU2AF3 (POU class 2 homeobox associating factor 3)
- PPP1R2 (protein phosphatase 1 regulatory inhibitor subunit 2)
- QKI (QKI, KH domain containing RNA binding)
- RAB12 (RAB12, member RAS oncogene family)
- RGS4 (regulator of G protein signaling 4)
- RINT1 (RAD50 interactor 1)
- RNF149 (ring finger protein 149)
- RPL22 (ribosomal protein L22)
- RPS6KA5 (ribosomal protein S6 kinase A5)
- SCD (stearoyl-CoA desaturase)
- SCG3 (secretogranin III)
- SIK1 (salt inducible kinase 1)
- SLC1A2 (solute carrier family 1 member 2)
- SMAD7 (SMAD family member 7)
- SMARCC1 (SWI/SNF related BAF chromatin remodeling complex subunit C1)
- SPTBN1 (spectrin beta, non-erythrocytic 1)
- SST (somatostatin)
- SYS1 (SYS1 golgi trafficking protein)
- TBC1D7 (TBC1 domain family member 7)
- TC2N (tandem C2 domains, nuclear)
- TFRC (transferrin receptor)
- TIMMDC1 (translocase of inner mitochondrial membrane domain containing 1)
- TLK1 (tousled like kinase 1)
- TMBIM1 (transmembrane BAX inhibitor motif containing 1)
- TMEM123 (transmembrane protein 123)
- TMEM232 (transmembrane protein 232)
- TMEM68 (transmembrane protein 68)
- TTC3 (tetratricopeptide repeat domain 3)
- UBE4B (ubiquitination factor E4B)
- UBN2 (ubinuclein 2)
- UBR4 (ubiquitin protein ligase E3 component n-recognin 4)
- VCL (vinculin)
- VEGFA (vascular endothelial growth factor A)
- VKORC1L1 (vitamin K epoxide reductase complex subunit 1L1)
- ZBED5 (zinc finger BED-type containing 5)
- ZBTB18 (zinc finger and BTB domain containing 18)
- ZHX1 (zinc fingers and homeoboxes 1)
- ZSCAN25 (zinc finger and SCAN domain containing 25)
